Pathway figure: Alcohol-induced cardiomyocyte damage in hiPSC-CMs
Paper: Losartan protects human stem cell-derived cardiomyocytes from angiotensin II-induced alcoholic cardiotoxicity. Yuanxiu Song, et al. Cell Death Discov. 2022;8:134. PMC8960777, F6

Caption: Alcohol can increase the expression of NOX4 by activating the AngII–AT1R signaling pathway, increasing the production of ROS, and causing cardiomyocyte apoptosis.
